butenafine
Homo sapiens, Comparative Toxicogenomics Database, MeSH C067594

Interactions in context:
- butenafine inhibits the reaction [[Poly I-C co-treated with IL4 protein] results in increased expression of CCL5 mRNA] (PMID 23688403)
- 4-(5H-dibenzo(a,d)cyclohepten-5-ylidene)-1-(4-(2H-tetrazol-5-yl)butyl)piperidine inhibits the reaction [butenafine inhibits the reaction [Biological Products results in increased expression of CXCL10 protein]] (PMID 24471457)
- butenafine inhibits the reaction [Biological Products results in increased expression of CXCL10 mRNA] (PMID 24471457)
- butenafine inhibits the reaction [Biological Products results in increased expression of CXCL10 protein] (PMID 24471457)
- butenafine inhibits the reaction [[Poly I-C co-treated with IL4 protein] results in increased expression of CXCL8 mRNA] (PMID 23688403)
- 4-(5H-dibenzo(a,d)cyclohepten-5-ylidene)-1-(4-(2H-tetrazol-5-yl)butyl)piperidine inhibits the reaction [butenafine inhibits the reaction [[Poly I-C co-treated with IL4 protein] results in decreased secretion of 15-deoxy-delta(12,14)-prostaglandin J2]] (PMID 23688403)
- 4-(5H-dibenzo(a,d)cyclohepten-5-ylidene)-1-(4-(2H-tetrazol-5-yl)butyl)piperidine inhibits the reaction [butenafine inhibits the reaction [[Poly I-C co-treated with IL4 protein] results in decreased secretion of Prostaglandin D2]] (PMID 23688403)
- 4-(5H-dibenzo(a,d)cyclohepten-5-ylidene)-1-(4-(2H-tetrazol-5-yl)butyl)piperidine inhibits the reaction [butenafine inhibits the reaction [[Poly I-C co-treated with IL4 protein] results in increased expression of TSLP mRNA]] (PMID 23688403)
- 4-(5H-dibenzo(a,d)cyclohepten-5-ylidene)-1-(4-(2H-tetrazol-5-yl)butyl)piperidine inhibits the reaction [butenafine inhibits the reaction [[Poly I-C co-treated with IL4 protein] results in increased expression of TSLP protein]] (PMID 23688403)
- butenafine inhibits the reaction [[Poly I-C co-treated with IL4 protein] results in decreased secretion of 15-deoxy-delta(12,14)-prostaglandin J2] (PMID 23688403)
- butenafine inhibits the reaction [[Poly I-C co-treated with IL4 protein] results in decreased secretion of Prostaglandin D2] (PMID 23688403)
- butenafine inhibits the reaction [[Poly I-C co-treated with IL4 protein] results in increased degradation of NFKBIA protein] (PMID 23688403)
- butenafine inhibits the reaction [[Poly I-C co-treated with IL4 protein] results in increased expression of TSLP mRNA] (PMID 23688403)
- butenafine inhibits the reaction [[Poly I-C co-treated with IL4 protein] results in increased expression of TSLP protein] (PMID 23688403)
- butenafine inhibits the reaction [[Poly I-C co-treated with IL4 protein] results in increased secretion of Thromboxane B2] (PMID 23688403)
- butenafine promotes the reaction [[Poly I-C co-treated with IL4 protein] results in increased secretion of Dinoprostone] (PMID 23688403)
- butenafine inhibits the reaction [SLC22A2 protein results in increased uptake of 4-(4-dimethylaminostyryl)-1-methylpyridinium] (PMID 21599003)
- 4-(5H-dibenzo(a,d)cyclohepten-5-ylidene)-1-(4-(2H-tetrazol-5-yl)butyl)piperidine inhibits the reaction [butenafine inhibits the reaction [Biological Products results in increased activity of STAT1 protein]] (PMID 24471457)
- butenafine inhibits the reaction [Biological Products results in increased phosphorylation of and results in increased activity of STAT1 protein] (PMID 24471457)

Effects on cell and tissue processes:
- 4-(5H-dibenzo(a,d)cyclohepten-5-ylidene)-1-(4-(2H-tetrazol-5-yl)butyl)piperidine inhibits the reaction [butenafine inhibits the reaction [[Poly I-C co-treated with IL4 protein] results in increased positive regulation of NF-kappaB transcription factor activity]], in Foreskin, Keratinocytes, Cells, Cultured (PMID 23688403)
- butenafine inhibits the reaction [[Poly I-C co-treated with IL4 protein] results in increased positive regulation of NF-kappaB transcription factor activity], in Foreskin, Keratinocytes, Cells, Cultured (PMID 23688403)
- 4-(5H-dibenzo(a,d)cyclohepten-5-ylidene)-1-(4-(2H-tetrazol-5-yl)butyl)piperidine inhibits the reaction [butenafine results in increased positive regulation of prostaglandin secretion], in Foreskin, Keratinocytes, Cells, Cultured (PMID 24471457)
- 4-(5H-dibenzo(a,d)cyclohepten-5-ylidene)-1-(4-(2H-tetrazol-5-yl)butyl)piperidine inhibits the reaction [[butenafine results in increased positive regulation of prostaglandin secretion] which results in increased secretion of 15-deoxyprostaglandin J2], in Foreskin, Keratinocytes, Cells, Cultured (PMID 24471457)
- 4-(5H-dibenzo(a,d)cyclohepten-5-ylidene)-1-(4-(2H-tetrazol-5-yl)butyl)piperidine inhibits the reaction [[butenafine results in increased positive regulation of prostaglandin secretion] which results in increased secretion of Prostaglandin D2], in Foreskin, Keratinocytes, Cells, Cultured (PMID 24471457)
- butenafine results in increased positive regulation of prostaglandin secretion, in Foreskin, Keratinocytes, Cells, Cultured (PMID 23688403, 24471457)
- [butenafine results in increased positive regulation of prostaglandin secretion] which results in increased secretion of 15-deoxy-delta(12,14)-prostaglandin J2, in Foreskin, Keratinocytes, Cells, Cultured (PMID 23688403)
- [butenafine results in increased positive regulation of prostaglandin secretion] which results in increased secretion of 15-deoxyprostaglandin J2, in Foreskin, Keratinocytes, Cells, Cultured (PMID 24471457)
- [butenafine results in increased positive regulation of prostaglandin secretion] which results in increased secretion of Dinoprost, in Foreskin, Keratinocytes, Cells, Cultured (PMID 23688403, 24471457)
- [butenafine results in increased positive regulation of prostaglandin secretion] which results in increased secretion of Dinoprostone, in Foreskin, Keratinocytes, Cells, Cultured (PMID 23688403, 24471457)
- [butenafine results in increased positive regulation of prostaglandin secretion] which results in increased secretion of Prostaglandin D2, in Foreskin, Keratinocytes, Cells, Cultured (PMID 23688403, 24471457)
- butenafine inhibits the reaction [Biological Products results in increased thromboxane transport], in Foreskin, Keratinocytes, Cells, Cultured (PMID 24471457)
- butenafine inhibits the reaction [[Biological Products results in increased thromboxane transport] which results in increased secretion of Thromboxane B2], in Foreskin, Keratinocytes, Cells, Cultured (PMID 24471457)
- butenafine results in decreased thromboxane transport, in Foreskin, Keratinocytes, Cells, Cultured (PMID 23688403)
- [butenafine results in decreased thromboxane transport] which results in decreased secretion of Thromboxane B2, in Foreskin, Keratinocytes, Cells, Cultured (PMID 23688403)
